# prpR

Organism: Escherichia coli K-12 MG1655
Source: RegulonDB 14.5
Location: 346857-348443, reverse strand
Promoter sequences: the transcription start is the capital letter

Genes in order:
1. prpR (b0330): DNA-binding transcriptional dual regulator PrpR

Transcription units:
- prpR, from promoter prpRp (sigma70), start -28 from prpR, sequence tttcaggcaatgtttcaccgcgtttcattgcaacaattatgaaacaagactaaacccaatAttcggtttcttaactttgcg; activated by CRP-cyclic-AMP; repressed by AscG, PhoB-phosphorylated, PrpR-(2S,3S)-2-methylcitrate. Unrated evidence.
